Predicted reconstruction of the main metabolic pathways in CaGg
The genome of the obligate endobacterium of an AM fungus reveals an interphylum network of nutritional interactions. Stefano Ghignone, et al. ISME J. 2012 Jan;6(1):136-145. PMC3246228, F3

Predicted reconstruction of the main metabolic pathways in CaGg. White circles represent enzymes whose corresponding genes have not been found in the genome for a given pathway. Partly represented pathways are not illustrated. arcD, arginine/ornithine antiporter; CYT, cytochrome C; DPP, dipeptide transporter; F0/F1, ATP synthase; MFS, major facilitator superfamily transporters; NDH-1, NAD dehydrogenase; POT, putrescine transporter; PST, phosphate transporter; PTS, sugar transporter, SDH, succinate dehydrogenase; TAT, twin-Arginine translocation pathway; TCA, tricarboxylic acid cycle.
